Interferon regulatory factor 7 (gene IRF7, UniProt Q92985, HMDBP13795); also called IRF-7

Organism: Homo sapiens
Specific function: Key transcriptional regulator of type I interferon (IFN)-dependent immune responses and plays a critical role in the innate immune response against DNA and RNA viruses. Regulates the transcription of type I IFN genes (IFN-alpha and IFN-beta) and IFN-stimulated genes (ISG) by binding to an interferon-stimulated response element (ISRE) in their promoters (PubMed:17574024, PubMed:32972995). Can efficiently activate both the IFN-beta (IFNB) and the IFN-alpha (IFNA) genes and mediate their induction via both the virus-activated, MyD88-independent pathway and the TLR-activated, MyD88-dependent pathway. Induces transcription of ubiquitin hydrolase USP25 mRNA in response to lipopolysaccharide (LPS) or viral infection in a type I IFN-dependent manner (By similarity). Required during both the early and late phases of the IFN gene induction but is more critical for the late than for the early phase. Exists in an inactive form in the cytoplasm of uninfected cells and following viral infection, double-stranded RNA (dsRNA), or toll-like receptor (TLR) signaling, becomes phosphorylated by IKBKE and TBK1 kinases. This induces a conformational change, leading to its dimerization and nuclear localization where along with other coactivators it can activate transcription of the type I IFN and ISG genes. Can also play a role in regulating adaptive immune responses by inducing PSMB9/LMP2 expression, either directly or through induction of IRF1. Binds to the Q promoter (Qp) of EBV nuclear antigen 1 a (EBNA1) and may play a role in the regulation of EBV latency. Can activate distinct gene expression programs in macrophages and regulate the anti-tumor properties of primary macrophages (By similarity) (PubMed:11073981, PubMed:12374802, PubMed:15361868, PubMed:17404045).
Domains: IRF (PF00605), IRF-3 (PF10401)

Associated metabolites:
Lipopolysaccharide

Pathways:
Cytosolic DNA-sensing pathway (map04623); Epstein-Barr virus infection (map05169); Hepatitis B (map05161); Hepatitis C (map05160); Herpes simplex virus 1 infection (map05168); Influenza A (map05164); Kaposi sarcoma-associated herpesvirus infection (map05167); Lipid and atherosclerosis (map05417); Measles (map05162); NOD-like receptor signaling pathway (map04621); RIG-I-like receptor signaling pathway (map04622); Toll-like receptor signaling pathway (map04620); Viral carcinogenesis (map05203)

Gene Ontology:
Biological process: defense response to virus; innate immune response; response to DNA damage stimulus; positive regulation of transcription, DNA-dependent; negative regulation of transcription from RNA polymerase II promoter; regulation of transcription from RNA polymerase II promoter; positive regulation of transcription from RNA polymerase II promoter; response to virus; positive regulation of interferon-beta production; positive regulation of interferon-alpha production; positive regulation of type I interferon production; regulation of adaptive immune response; TRIF-dependent toll-like receptor signaling pathway; interferon-gamma-mediated signaling pathway; type I interferon-mediated signaling pathway; immune system process; immunoglobulin mediated immune response; regulation of type I interferon production; establishment of viral latency; MDA-5 signaling pathway; negative regulation of macrophage apoptotic process; positive regulation of type I interferon-mediated signaling pathway; regulation of immune response; regulation of monocyte differentiation; regulation of MyD88-dependent toll-like receptor signaling pathway; regulation of MyD88-independent toll-like receptor signaling pathway
Cellular component: cytosol; cytoplasm; nucleus; nucleoplasm; chromatin; endosome membrane
Molecular function: DNA binding; RNA polymerase II core promoter proximal region sequence-specific DNA binding; DNA-binding transcription factor activity, RNA polymerase II-specific; sequence-specific double-stranded DNA binding

References:
PMID 15489334, PMID 14759258, PMID 14739303, PMID 9315633, PMID 9786932, PMID 11073981, PMID 11124948, PMID 11314014, PMID 11846980, PMID 11943871, PMID 14517278, PMID 15367631, PMID 15492225, PMID 15361868, PMID 15767370, PMID 16846591, PMID 16979567, PMID 17404045, PMID 17301153, PMID 18987133, PMID 19557165, PMID 20049431, PMID 21490621, PMID 21940674, PMID 26608321, PMID 28768861, PMID 23175366, PMID 17574024, PMID 25814066, PMID 32972995